Pathway: glycerophospholipid metabolism
Organism: Staphylococcus aureus (strain Newman)

Class: Membrane lipid metabolism

Member: Glycerol-3-phosphate dehydrogenase [NAD(P)+], gene gpsA (NWMN_1383), UniProt A6QH23, EC 1.1.1.94
  dihydroxyacetone phosphate + NADH + H(+) => sn-glycerol 3-phosphate + NAD(+) [RHEA:11092]
  dihydroxyacetone phosphate + NADPH + H(+) => sn-glycerol 3-phosphate + NADP(+) [RHEA:11096]
  Location: Cytoplasm
  Evidence for the pathway: by sequence model
Member: Heptaprenylglyceryl phosphate synthase, gene pcrB (NWMN_1844), UniProt A6QID4, EC 2.5.1.n9
  sn-glycerol 1-phosphate + all-trans-heptaprenyl diphosphate = 3-heptaprenyl-sn-glycero-1-phosphate + diphosphate [RHEA:33495]
  Cofactors: Mg(2+)
  Evidence for the pathway: by sequence model
